Pathway figure: Flow chart for selecting SNPs in the folic acid metabolic pathway genes
Paper: Genetic variants in the Folic acid Metabolic Pathway Genes predict outcomes of metastatic Colorectal Cancer patients receiving first-line Chemotherapy. Lu Jiang, et al. J Cancer. 2020;11(22):6507-6515. PMC7545690, F1
Candidate Homo sapiens genes, from OCR of the figure and alias matching: MAF, FOLH1, TYMS, DCR

Caption: Flow chart for selecting SNPs in the folic acid metabolic pathway genes. CHB: the Han Chinese in Beijing; MAF: minor allele frequency; HWE: Hardy-Weinberg Equilibrium; LD: linkage disequilibrium; PFS: progression-free survival; DCR: disease control rate.
